Organism: Arabidopsis thaliana (Mouse-ear cress)

Sub-pathway: UDP-alpha-D-glucuronate from UDP-alpha-D-glucose
Step 1 of 1: UDP-glucose 6-dehydrogenase 1, gene UGD1 (At1g26570), UniProt Q9FZE1, EC 1.1.1.22
  UDP-alpha-D-glucose + 2 NAD(+) + H2O => UDP-alpha-D-glucuronate + 2 NADH + 3 H(+) [RHEA:23596] PMID:16817893
  Regulation: Inhibited by UDP-xylose.
  Evidence for the pathway: curator inference (PMID:16817893)
Step 1 of 1: UDP-glucose 6-dehydrogenase 2, gene UGD2 (At3g29360), UniProt Q9LIA8, EC 1.1.1.22
  UDP-alpha-D-glucose + 2 NAD(+) + H2O = UDP-alpha-D-glucuronate + 2 NADH + 3 H(+) [RHEA:23596] PMID:18057039
  Regulation: Inhibited by UDP-xylose.
  Function: Involved in the biosynthesis of UDP-glucuronic acid (UDP-GlcA), providing nucleotide sugars for cell-wall polymers. Required for the formation of cell wall ingrowths on the outer cell walls of nematode-induced syncytia.
  Evidence for the pathway: curator inference (PMID:18057039)
Step 1 of 1: UDP-glucose 6-dehydrogenase 3, gene UGD3 (At5g15490), UniProt Q9LF33, EC 1.1.1.22
  UDP-alpha-D-glucose + 2 NAD(+) + H2O => UDP-alpha-D-glucuronate + 2 NADH + 3 H(+) [RHEA:23596] PMID:18057039
  Regulation: Inhibited by UDP-xylose.
Step 1 of 1: UDP-glucose 6-dehydrogenase 4, gene UGD4 (At5g39320), UniProt Q9FM01, EC 1.1.1.22
  UDP-alpha-D-glucose + 2 NAD(+) + H2O = UDP-alpha-D-glucuronate + 2 NADH + 3 H(+) [RHEA:23596] PMID:18057039
  Regulation: Inhibited by UDP-xylose.
  Function: Involved in the biosynthesis of UDP-glucuronic acid (UDP-GlcA), providing nucleotide sugars for cell-wall polymers.
  Evidence for the pathway: experimental (PMID:18057039, PMID:22848518)

Pathway: UDP-alpha-D-glucuronate biosynthesis (nucleotide-sugar biosynthesis) in Arabidopsis thaliana (Mouse-ear cress).
